Betaine
Organism: Mus musculus

Receptors in cell-cell communication lists:
Slc6a12 (Sodium- and chloride-dependent betaine transporter): listed by MEBOCOST; metabolite transporter; PMID 32213983